RHEA:40339: 1-octadecanoyl-2-(9Z,12Z)-octadecadienoyl-sn-glycerol + ATP = 1-octadecanoyl-2-(9Z,12Z-octadecadienoyl)-sn-glycero-3-phosphate + ADP + H(+)

Left side:
- 1-octadecanoyl-2-(9Z,12Z)-octadecadienoyl-sn-glycerol [1-stearoyl-2-linoleoyl-sn-glycerol]: CHEBI:77097; formula C39H72O5, charge 0; SMILES CCCCC/C=C\C/C=C\CCCCCCCC(=O)O[C@@H](CO)COC(=O)CCCCCCCCCCCCCCCCC
- ATP [ATP(4−)]: CHEBI:30616; formula C10H12N5O13P3, charge -4; SMILES Nc1ncnc2c1ncn2[C@@H]1O[C@H](COP(=O)([O-])OP(=O)([O-])OP(=O)([O-])[O-])[C@@H](O)[C@H]1O
Right side:
- 1-octadecanoyl-2-(9Z,12Z-octadecadienoyl)-sn-glycero-3-phosphate [1-stearoyl-2-linoleoyl-sn-glycero-3-phosphate(2−)]: CHEBI:77098; formula C39H71O8P, charge -2; SMILES CCCCC/C=C\C/C=C\CCCCCCCC(=O)O[C@H](COC(=O)CCCCCCCCCCCCCCCCC)COP(=O)([O-])[O-]
- ADP [ADP(3−)]: CHEBI:456216; formula C10H12N5O10P2, charge -3; SMILES Nc1ncnc2c1ncn2[C@@H]1O[C@H](COP(=O)([O-])OP(=O)([O-])[O-])[C@@H](O)[C@H]1O
- H(+) [hydron]: CHEBI:15378; formula H, charge 1; SMILES [H+]
Reaction SMILES (left to right): CCCCC/C=C\C/C=C\CCCCCCCC(=O)O[C@@H](CO)COC(=O)CCCCCCCCCCCCCCCCC.NC1=NC=NC2=C1N=CN2[C@@H]1O[C@H](COP(=O)([O-])OP(=O)([O-])OP(=O)([O-])[O-])[C@@H](O)[C@H]1O>>CCCCC/C=C\C/C=C\CCCCCCCC(=O)O[C@H](COC(=O)CCCCCCCCCCCCCCCCC)COP(=O)([O-])[O-].NC1=NC=NC2=C1N=CN2[C@@H]1O[C@H](COP(=O)([O-])OP(=O)([O-])[O-])[C@@H](O)[C@H]1O.[H+]
Status: approved, chemically balanced.

Enzymes curated in Swiss-Prot (11 proteins, 3 organisms):
- Homo sapiens (Human): DGKI, Diacylglycerol kinase iota (O75912; physiological direction left-to-right; by similarity); DGKG, Diacylglycerol kinase gamma (P49619; physiological direction left-to-right; by similarity); DGKE, Diacylglycerol kinase epsilon (P52429; physiological direction left-to-right; experimental; PMID:19744926, PMID:22108654); DGKB, Diacylglycerol kinase beta (Q9Y6T7; physiological direction left-to-right; experimental; PMID:11719522)
- Rattus norvegicus (Rat): Dgki, Diacylglycerol kinase iota (F1MAB7; physiological direction left-to-right; experimental; PMID:15024004); Dgkg, Diacylglycerol kinase gamma (P49620; physiological direction left-to-right; experimental; PMID:7809169); Dgkb, Diacylglycerol kinase beta (P49621; physiological direction left-to-right; experimental; PMID:7689223)
- Mus musculus (Mouse): Dgki, Diacylglycerol kinase iota (D3YWQ0; physiological direction left-to-right; by similarity); Dgkb, Diacylglycerol kinase beta (Q6NS52; physiological direction left-to-right; by similarity); Dgkg, Diacylglycerol kinase gamma (Q91WG7; physiological direction left-to-right; by similarity); Dgke, Diacylglycerol kinase epsilon (Q9R1C6; physiological direction left-to-right; by similarity)

Literature: PMID:19744926, PMID:11719522
